hrh2a (ZFIN:ZDB-GENE-070531-4)
GO-CAM causal activity model. Organism: Danio rerio.

Annotated activities:
- hrh2a has histamine receptor activity [direct assay: PMID 17266939]